Reaction: CO2 (MNXM13) + 2 e(-) (MNXM861) = formate (MNXM39)
Not balanced or not checked.

The same reaction in each source database:
- ModelSEED: CO2 + H+ + 2 e- = Formate

Names: RXN0-5253.c

Source identifiers: ModelSEED rxn26156
MetaNetX MNXR177690
